# AKAP1-PDE4A-PRKAR2A complex

Organism: Homo sapiens
Source: CORUM
Cell line: Jurkat cells, HuT 78 cells
Purification: gst pull down; western blot
Reference: PMID 15470020

The cAMP protein kinase A (PKA) pathway in T cells conveys an inhibitory signal to suppress inflammation. A-kinase anchoring proteins (AKAPs) bind and target PKA to various subcellular locations. AKAPs also bind other signaling molecules such as cyclic nucleotide phosphodiesterases (PDEs) that hydrolyze cAMP in the cell. PDEs are involved in all aspects of cellular regulation, e.g. PDE4 and PDE7 have important roles in T cell activation. Selective PDE inhibitors have been used clinically to combat cancer, depression, inflammatory conditions, asthma, and sexual dysfunction. Inhibitors of PDE4 have been proposed as novel anti-inflammatory agents for T cell-mediated diseases (PMID: 15470020).

Subunits (3):
- AKAP1 (A-kinase anchoring protein 1): A-kinase anchor protein 1, mitochondrial
- PDE4A (phosphodiesterase 4A): 3',5'-cyclic-AMP phosphodiesterase 4A
- PRKAR2A (protein kinase cAMP-dependent type II regulatory subunit alpha): cAMP-dependent protein kinase type II-alpha regulatory subunit

Synonyms: AKAP149-PDE4A-PKA complex
Functions: 3',5'-cyclic-AMP phosphodiesterase activity; cAMP-dependent protein kinase activity; protein targeting; protein kinase A signaling; regulation of inflammatory response; regulation of cellular process; protein kinase A binding
Drugs: Rolipram, a PDE4 inhibitor, has been documented to suppress TNF-alpha and IFN-gamma production in animal models of rheumatoid arthritis and has been suggested to have chondroprotective effects. Clinical trials with piclamilast, also a PDE4 inhibitor, induced significant symptom relief in patients with rheumatoid arthritis along with decreased levels of IL-6 and C-reactive protein (PMID: 15470020).
